penicillin breakdown in Escherichia coli HS
Subsystem of iEcHS_1320, a genome-scale metabolic model of Escherichia coli HS. It holds 3 reactions and 5 genes.

reaction | equation | compartment | EC | gene rule | PMID
6APAt1: 6 aminopenicillanic acid transport via outer membrane porin | 6 Aminopenicillanic acid [extracellular space] ⇌ 6 Aminopenicillanic acid [periplasm] | several | - | phoE [EcHS_A0268] or ompF [EcHS_A1037] or ompN [EcHS_A1463] or ompC [EcHS_A2354] | -
PENAM: Penicillin Amidase | H2O + Penicillin G ⇌ 6 Aminopenicillanic acid + Phenylacetic acid | periplasm | 3.5.1.11 | pac | -
PENGt1: Penicillin transport via outer membrane porin | Penicillin G [extracellular space] ⇌ Penicillin G [periplasm] | several | - | phoE [EcHS_A0268] or ompF [EcHS_A1037] or ompN [EcHS_A1463] or ompC [EcHS_A2354] | -